# Attapulgite (DCF)
KEGG drug D07584
Also called: Donngel (TN)

Efficacy:
Antacid

Class:
Gastrointestinal agent
DG01975  Agents for peptic ulcer
DG01954  Antacid

Classification:
Anatomical Therapeutic Chemical (ATC) classification > A ALIMENTARY TRACT AND METABOLISM > A07 ANTIDIARRHEALS, INTESTINAL ANTIINFLAMMATORY/ANTIINFECTIVE AGENTS > A07B INTESTINAL ADSORBENTS > A07BC Other intestinal adsorbents > A07BC04 Attapulgite
Drug groups > Gastrointestinal agent > DG01975  Agents for peptic ulcer > DG01954  Antacid

Comment:
See Attaplgite, activated
ATC code: A07BC04
Chemical structure group: DG00089

Cross-references:
CAS: 1337-76-4
PubChem: 51091897
